Reaction: chlorophyll a = Chlorophyll a_biomass
Not balanced or not checked.

The same reaction in each source database:
- ModelSEED: Chlorophyll a = Chlorophyll a_biomass

Names: R_V0004

Source identifiers: ModelSEED rxn31149
MetaNetX MNXR179689
